Text mining of the figure suggests these Homo sapiens genes: RB1, CDKL1, CDKL2, CDKL3, CDKL4, CDKL5, CDK3, CDK4, CDK5, CDK6, CDK7, CDK8, CDK9, CDK10, CDK11A, CDK11B, CDK12, CDK13, CDK14, CDK15, CDK16, CDK17, CDK18, CDK19, CDK20, CDK1, CDK2, E2F1, E2F2, E2F3, E2F4, E2F5, E2F6, E2F7, E2F8, CDKN2A, H3P10, MMUT, PIK3CA, MCM2, MCM3, MCM4, MCM5, MCM6, MCM7, MCM8, MCM9, MCMDC2, PCNA, SLURP1, S100A9, CDK2AP2, SUB1, RPP14, LAMTOR2, SF3B6, H3P8, TP53, TP63, TP73, CCNE1, CCNE2

Caption: High‐risk human papillomaviruses (HPV) infection disrupts the molecular pathways that regulate epithelial differentiation and cell proliferation. Cell cycle progression is regulated in the different epithelial layers by members of the pRb (retinoblastoma) family of proteins. The E7 proteins of high‐risk HPV types can target members of this protein family for degradation (shown in B). This releases members of the E2F transcription factor family, which allows basal and parabasal cells to enter S‐phase. In uninfected epithelium (shown in A), the release of E2F is dependent on external growth factors, which stimulate cyclinD/cdk activity to allow pRb phosphorylation and E2F release. The expression of cellular proteins involved in cell cycle progression is regulated by p16INK4A, which is involved in a negative feedback loop by suppressing the activity of the cyclinD/cdk. The inability of low‐risk HPV types to drive robust basal cell proliferation is thought to be because these types can only efficiently target the p130 retinoblastoma family member, which controls suprabasal, but not basal cell cycle entry. The high‐risk E7 proteins are thought to target all members of the pRb family. In addition to E7, high‐risk HPVs encode a second protein involved in cell cycle entry. This is the E6 protein, which acts to suppress the rise in p53 that would otherwise occur following E7‐mediated elevation in p14 levels. (shown in B) Elevated p14 leads to inactivation of the MDM protein that is normally involved in degrading p53. High‐risk E6 proteins directly regulate p53 levels in the cell by mediating its ubiquitination and degradation via the proteasome pathway. In uninfected cells (shown in A), p53 levels are maintained at a low level, partly as a result of the normal activity of MDM
Paper: Human papillomavirus molecular biology and disease association. John Doorbar, et al. Rev Med Virol. 2015 Mar;25(Suppl Suppl 1):2-23. PMC5024016, F4
Pathway figure: High‐risk human papillomaviruses (HPV) infection disrupts the molecular pathways that regulate epithelial differentiation and cell proliferation
